Interoception circuits
Skeletal interoception in osteoarthritis. Dinglong Yang, et al. Bone Res. 2024;12(NA). PMC10985098, F1

Diagram of the interoception circuits. The interoceptors located at the peripheral sensory nerve terminals perceive interoceptive signals generated by peripheral organs. The spinal and vagal nerves are two major ascending/afferent pathways that transmit interoceptive signals to the brain. In spinal nerve pathway, the somatosensory neurons in DRG project to the brain via the SDH. The spinal nerves primarily transmit somatic sensations such as temperature, injury, and pain-related signals from the skin, muscle, and skeleton. The vagal nerves transmit mechanical and chemical signals originating from visceral organs through JG and NG. Upon receiving interoceptive signals, various barin regions, including the NTS, thalamus, hypothalamus, PBN, hippocampus, ACC, amygdala, SC, PIC, AIC, PFC, and OFC, partake in the integration and interpretation of these signals. Finally, the brain sends the regulatory signals back the origin organs of interoceptive signals through descending/efferent interoceptive pathways. The SG, receiving projection from preganglionic sympathetic neurons in the spinal IML, and the PSG are two interoceptive effectors to maintain the internal organ homeostasis. This figure is a modified version of Fig. 1 published in Cell Metab Dec 6;34(12):1914-1931. DRG dorsal root ganglia, SDH spinal dorsal horn, JG jugular ganglia, NG nodose ganglia, NTS nucleus tractus solitarius, PBN parabrachial nucleus, ACC anterior cingulate cortex, SC somatosensory cortex, PIC posterior insular cortex, AIC anterior insular cortex, PFC prefrontal cortex, OFC orbitofrontal cortex, SG sympathetic ganglia, IML intermediolateral nucleus, PSG parasympathetic ganglia

Candidate Homo sapiens genes, from OCR of the figure and alias matching: OFC1, ACACA, BMS1, ACACB, PHEX, CORD1, TH, PON1, NTS, SARDH, SDHB, SORD, SDS
